leucine zipper transcription factor-like protein 1
KEGG ortholog K19400
Symbol: LZTFL1

[Diseases]
* Bardet-Biedl syndrome (H00418)

[Functional classification]
* KEGG Orthology (KO) > Brite Hierarchies > Protein families: signaling and cellular processes > Cilium and associated proteins
* Cilium and associated proteins > Primary cilia and associated proteins > BBSome

[Genes in model organisms]
* Homo sapiens (human): LZTFL1
* Mus musculus (house mouse): Lztfl1
* Rattus norvegicus (rat): Lztfl1
* Danio rerio (zebrafish): lztfl1

[Cross-references]
* GO: 0034464

[References]
* Marion V et al. Exome sequencing identifies mutations in LZTFL1, a BBSome and smoothened trafficking regulator, in a family with Bardet--Biedl syndrome with situs inversus and insertional polydactyly. J Med Genet 49:317-21 (2012) doi:10.1136/jmedgenet-2012-100737
